tetradecenoyl-[acyl-carrier protein] (cpd16234) in ModelSEED biochemistry

Formed in:
- 11 NADPH + 11 H+ + 6 Malonyl-acyl-carrierprotein- + Acyl-[acyl-carrier protein] <=> 6 H2O + 11 NADP + 6 CO2 + 6 ACP + tetradecenoyl-[acyl-carrier protein] (rxn11304)
Consumed in:
- Glycerol-3-phosphate + 0.0913 Myristoyl-ACP + 0.2941 hexadecanoyl-acp + 0.4359 Octadecenoyl-ACP + 0.0116 Stearoyl-[acyl-carrier protein] + 0.0061 tetradecenoyl-[acyl-carrier protein] + 0.027 hexadecenoyl-[acyl-carrier protein] + 0.1341 11,12-methylene-octadecanoyl-[acyl-carrier protein] <=> ACP + acylglycerol 3-phosphate (rxn11352)
- Glycerol-3-phosphate + 0.1825 Myristoyl-ACP + 0.5883 hexadecanoyl-acp + 0.8718 Octadecenoyl-ACP + 0.0231 Stearoyl-[acyl-carrier protein] + 0.0121 tetradecenoyl-[acyl-carrier protein] + 0.0539 hexadecenoyl-[acyl-carrier protein] + 0.2682 11,12-methylene-octadecanoyl-[acyl-carrier protein] <=> 1,2-diacyl-sn-glycerol 3-phosphate + 2 ACP (rxn11353)